MNXR121274: reaction in the MetaNetX namespace

Reaction: diphosphate (MNXM11) + an [RNA 3'-phosphate cyclase]-Ntau-(5'-adenylyl)-L-histidine (MNXM164527) = an [RNA 3'-phosphate cyclase]-L-histidine (MNXM163301) + ATP (MNXM3)
Mass and charge balanced.

The same reaction in each source database:
- MetaCyc RXN-17930: ATP + an [RNA 3'-phosphate cyclase]-L-histidine => an [RNA 3'-phosphate cyclase]-Ntau-(5'-adenylyl)-L-histidine + diphosphate
